A biochemical reaction

Equation
Protein dithiol + NADP+ <=> Protein disulfide + NADPH + H+

Compounds
  NADPH (C00005, C21H30N7O17P3)
  NADP+ (C00006, C21H29N7O17P3)
  H+ (C00080, H)
  Protein dithiol (C02315, C7H11N3O3S2R2)
  Protein disulfide (C02582, C7H9N3O3S2R2)

Substrate-product pairs
  NADPH / NADP+ (RC00001)
  Protein dithiol / Protein disulfide (RC00013)

This reaction is protein-dithiol:NADP+ oxidoreductase.
KEGG reaction R03914
Also called: NADPH:protein-disulfide oxidoreductase

Enzymes
  protein-disulfide reductase (EC 1.8.1.8)

Comment
  see R03913 (NADH)

Cross-references
  RHEA: 18756
